A compound

Properties:
Formula: C11H9Cl2NO3
Exact mass: 272.9959
Mol weight: 274.1001

Classification:
Pesticides > Obsolete pesticides > Fungicides > Dicarboximide fungicides

Name of this compound: Dichlozoline
KEGG compound C18928

Cross-references:
CAS: 24201-58-9
PubChem: 124489600
ChEBI: 82070
